Causal activity model. Organism: Saccharomyces cerevisiae S288C.

1. azetidine-2-carboxylic acid acetyltransferase activity, enabled by MPR1 [mutant phenotype: PMID 10894734]
   occurs in: mitochondrion [PMID 20550582]
   part of: L-arginine biosynthetic process [PMID 20550582]
2. azetidine-2-carboxylic acid acetyltransferase activity, enabled by MPR1 [direct assay, mutant phenotype: PMID 11555637]
   occurs in: cytosol [PMID 20550582]
   part of: L-proline catabolic process [PMID 20550582]

Gene products: MPR1

Model: MPR1 Scer L-azetidine-2-carboxylic acid acetyltransferase involved in arginine biosynthesis, proline catabolism